A lipid-related gene of Macaca mulatta (LIPID MAPS Proteome Database).

KEGG pathways: Glycosphingolipid biosynthesis - globo series; Glycosphingolipid biosynthesis, globo-series, LacCer => Gb4Cer; Metabolic pathways
Domains: Alpha 1,4-glycosyltransferase domain; Glycosyltransferase, DXD sugar-binding motif; Nucleotide-diphospho-sugar transferases

Together, these records describe A4GALT, alpha 1,4-galactosyltransferase (Macaca mulatta).